(2S)-2-Acetylamino-2-phenylacetic acid
KEGG compound C23053

Properties
- Formula: C10H11NO3
- Exact mass: 193.0739
- Mol weight: 193.20

Reactions
- Acetyl-CoA + L-Phenylglycine <=> (2S)-2-Acetylamino-2-phenylacetic acid + CoA (R13515, EC 2.3.1.331)

Cross-references
- CAS: 42429-20-9
- PubChem: 513131704
